ARPC5L (actin related protein 2/3 complex, subunit 5-like)
Signalling relations curated in SPIKE. Organism: Homo sapiens.

Member of: ARP2/3 (complex)
Upstream: MYC activates (+) ARPC5L by transcription regulation. MYC putative target genes [Zeller 2006, PMID 17093053]
Interacts with: ARPC4 (IP) [PMID 16169070]; TTLL3 (Y2H) [PMID 16169070]; ACTR3B (Y2H) [PMID 17145710, 17353931]